# narbomycin,reduced ferredoxin:oxygen oxidoreductase (pikromycin-forming)
KEGG reaction R06464

Equation:
Narbomycin + 2 Reduced ferredoxin + 2 H+ + Oxygen <=> Pikromycin + 2 Oxidized ferredoxin + H2O

Compounds:
  H2O (C00001, H2O)
  Oxygen (C00007, O2)
  H+ (C00080, H)
  Reduced ferredoxin (C00138)
  Oxidized ferredoxin (C00139)
  Narbomycin (C11998, C28H47NO7)
  Pikromycin (C11999, C28H47NO8)

Substrate-product pairs:
  Narbomycin / Pikromycin (RC01526)

Pathways:
  Biosynthesis of 12-, 14- and 16-membered macrolides (map00522)
  Metabolic pathways (map01100)
  Biosynthesis of secondary metabolites (map01110)

Modules:
  Pikromycin/methymycin biosynthesis, methylmalonyl-CoA + malonyl-CoA => narbonolide/10-deoxymethynolide => pikromycin/methymycin (M00776)

Enzymes:
  pikromycin synthase (EC 1.14.15.33)

Orthologs:
  pikromycin synthase (pikC, CYP107L, K16006)

Comment:
  CYP107L1

Cross-references:
  RHEA: 39890
